LRRC41: innate immunity interactions
Curated in InnateDB. Organism: Homo sapiens.

CUL5 physically interacts with LRRC41 (physical interaction). anti tag coimmunoprecipitation, kidney cell line, PMID 15601820
RNF7 physically interacts with LRRC41 (physical interaction). anti tag coimmunoprecipitation, kidney cell line, PMID 15601820
TCEB1 physically interacts with LRRC41 (physical interaction). anti tag coimmunoprecipitation, kidney cell line, PMID 15601820
TCEB2 physically interacts with LRRC41 (physical interaction). anti tag coimmunoprecipitation, kidney cell line, PMID 15601820